Regulon: MetJ regulon
Organism: Shewanella denitrificans OS217
Source: RegPrecise 3
Regulator type: Transcription factor
Regulation mode: repressor
Size: 12 genes in 11 operons
Method: comparative genomics reconstruction; positions are relative to the first gene's start codon
Biological process: Methionine biosynthesis; Methionine metabolism
Effector: S-adenosylmethionine
Regulator family: MetJ
Regulator locus tag: Sden_0614
Regulog: MetJ - Shewanellaceae

Regulated operons:
Operon metT
  Site: AGAAGTCT-(0)-AGACGTCC at -151 (score 6.9)
  metT (Sden_0687): Methionine transporter MetT, NhaC antiporter family
Operon metB-metL
  Sites: GGACGTTT-(0)-AGATGGCT at -93 (score 5.9); AGCCATCT-(0)-AGACATCT at -40 (score 6.7)
  metB (Sden_0615): Cystathionine gamma-synthase (EC 2.5.1.48)
  metL (Sden_0616): Aspartokinase (EC 2.7.2.4) / Homoserine dehydrogenase (EC 1.1.1.3)
Operon metA
  Site: AGACATCT-(0)-AGACGTCC at -69 (score 7.2)
  metA (Sden_2588): Homoserine O-succinyltransferase (EC 2.3.1.46)
Operon metK
  Site: AGACGTCT-(0)-AGATGTAG at -60 (score 6.2)
  metK (Sden_1082): S-adenosylmethionine synthetase (EC 2.5.1.6)
Operon metY
  Site: GGACATCT-(0)-AGATGGCT at -155 (score 6.1)
  metY (Sden_0823): O-acetylhomoserine sulfhydrylase (EC 2.5.1.49) / O-succinylhomoserine sulfhydrylase (EC 2.5.1.48)
Operon metR
  Sites: AGGCGTCT-(0)-GGACGTCT at -97 (score 6.7); GGACGTCT-(0)-AGAAGTTT at -89 (score 6.4)
  metR (Sden_0731): Homocysteine-responsive transcriptional regulator of methionine metabolism, LysR family
Operon metH
  Sites: AGCCATCT-(0)-AGACGTTT at -176 (score 6.6); AGACGTTT-(0)-AAACACCC at -168 (score 5.8)
  metH (Sden_1115): 5-methyltetrahydrofolate--homocysteine methyltransferase (EC 2.1.1.13)
Operon metJ
  Sites: AGATGTCT-(0)-AGATGGCT at -176 (score 6.4); AGCCATCT-(0)-AAACGTCC at -123 (score 6.4)
  metJ (Sden_0614): S-adenosylmethionine-responsive transcriptional repressor MetJ
Operon metF
  Sites: GGCTATCT-(0)-GGACGTCC at -69 (score 5.6); GGACGTCC-(0)-AAATGGCT at -61 (score 5.7)
  metF (Sden_0642): 5,10-methylenetetrahydrofolate reductase (EC 1.5.1.20)
Operon msrA
  Site: AGACGTCT-(0)-AGACTTCT at -109 (score 7.2)
  msrA (Sden_1784): Peptide methionine sulfoxide reductase MsrA (EC 1.8.4.11)
Operon metE
  Sites: AAACTTCT-(0)-AGACGTCC at -84 (score 6.6); AGACGTCC-(0)-AGACGCCT at -76 (score 6.8)
  metE (Sden_0732): 5-methyltetrahydropteroyltriglutamate--homocysteine methyltransferase (EC 2.1.1.14)
